BTB restructuring is mediated in part by serine/threonine kinases belonging to the MAPK pathway, which transduces signals received from external stimuli (e.g., cytokines and environmental toxicants)
SIGNALING PATHWAYS REGULATING THE BLOOD-TESTIS BARRIER. Pearl P. Y. Lie, et al. Int J Biochem Cell Biol. ;45(3):621-625. PMC3632505, Figure 2

BTB restructuring is mediated in part by serine/threonine kinases belonging to the MAPK pathway, which transduces signals received from external stimuli (e.g., cytokines and environmental toxicants). In general, the MAPK pathway branches into four cascades, leading to the activation of p38, ERK1/2, c-Jun N-terminal kinase (JNK) or ERK5. Here, MAPKs are phosphorylated and activated by MAPKKs, which in turn are phosphorylated and activated by MAPKKs.

Possible Homo sapiens genes, matched automatically to the figure's text: MAPK14, MAPK12, MAPK1, MAP2K5, MAPK10, MAP2K1, MAPK3, MAPK7, CDK9, MAPK8, MAP3K5, MOS, MAPK13, MAPK9, MAPK11, MAP3K11, MAP2K2, MAP3K4, MAP3K8, MAP2K7, BRAF, MAP2K4, MAP3K12, MAP2K3, MAP3K1, MAP2K6, MAP3K2, MAP3K3, RAF1, ARAF
